Organism: Homo sapiens
Category: Metabolite Pathway / Drug Action

Summary:
Ethacrynic acid is a loop diuretic drug, administered orally or intravenously to treat high blood pressure and edema caused by diseases like congestive heart failure, liver failure, and kidney failure. It targets the nephrons of the kidney, mainly the ascending limb of the loop of henle. The basolateral membrane of the ascending loop of henle contains the Na+/K+ ATPase, Cl- channel and K+/Cl- co-transporter which are essential for the function for ion and water reabsorption. The Na+/K+ ATPase pumps Na+ from the cell into the peritubular fluid and K+ from the peritubular fluid into the cell. The K+/Cl- co-transporter moves K+ and Cl- from the cell into the peritubular fluid and the Cl- channel transports Cl- from the cell into the peritubular fluid. The apical membrane contains the Na+/K+/2Cl- co-transporter (NKCC2) and the K+ channel. The NCKCC2 is responsible for reabsorption Na+, K+ and Cl- from the lumen into the cells of the loop of henle. The K+ channel transports K+ from the cells back into the lumen. Ethacrynic acid is transported from the capillaries into the cells of the loop of henle then transported from the cell into the lumen. Ethacrynic acid binds to NKCC2 transporter and inhibits it, preventing Na+, K+ and Cl- reabsorption from the lumen. The concentration of these ions builds up in the lumen, decreasing the slope of the concentration gradient between the cells and the lumen. Since water reabsorption is linked to ion reabsorption, water reabsorption is also decreased, resulting in a greater volume of water being excreted in urine. This is relieves symptoms such as swelling/ edema and hypertension in patients. Ethacrynic acid may also inhibit sodium and chloride reabsorption in the proximal and distal tubules. Side effects such as nausea, vomiting, loss of appetite, stomach pain, difficulty swallowing, loss of appetite, thirst, muscle cramps, weakness, headache, diarrhea may occur from taking ethacrynic acid.

Proteins:
Sodium/potassium-transporting ATPase subunit beta-1 (ATP1B1, P05026); Sodium/potassium-transporting ATPase subunit gamma (FXYD2, P54710); Sodium/potassium-transporting ATPase subunit beta-3 (ATP1B3, P54709); Solute carrier family 12 member 1 (SLC12A1, Q13621); Sodium/potassium-transporting ATPase subunit alpha-3 (ATP1A3, P13637); Sodium/potassium-transporting ATPase subunit beta-2 (ATP1B2, P14415); Solute carrier family 12 member 6 (SLC12A6, Q9UHW9); Potassium channel subfamily K member 1 (KCNK1, O00180); Chloride channel protein ClC-Ka (CLCNKA, P51800); Sodium/potassium-transporting ATPase subunit alpha-2 (ATP1A2, P50993); Sodium/potassium-transporting ATPase subunit alpha-4 (ATP1A4, Q13733); Sodium/potassium-transporting ATPase subunit alpha-1 (ATP1A1, P05023)

Compounds and other labels in the diagram:
Chloride ion; Ethacrynic acid; Potassium; Sodium; Water

References:
PMID 32644414, PMID 2430951, PMID 7536695, PMID 14702039, PMID 12953268, PMID 12539047, PMID 15174025, PMID 22842232

Pathway: Ethacrynic Acid Diuretic Action Pathway (SMP0124515)